(S)-3-{[2-(1,1-dimethylallyl)-indol-3-yl]methyl}-6,7,8,8a-tetrahydropyrrolo[1,2-a]pyrazin-1-one (cpd38687) in ModelSEED biochemistry

formula C21H25N3O, charge 0; SMILES C=CC(C)(C)c1[nH]c2ccccc2c1CC1=CN2CCC[C@H]2C(=O)N1; InChIKey ILMMVPUJKFMUIW-SFHVURJKSA-N

Synonyms: (8aS)-3-{[2-(2-methylbut-3-en-2-yl)-1H-indol-3-yl]methyl}-1H,2H,6H,7H,8H,8aH-pyrrolo[1,2-a]pyrazin-1-one; (8aS)-3-{[2-(2-methylbut-3-en-2-yl)-1H-indol-3-yl]methyl}-2H,6H,7H,8H,8aH-pyrrolo[1,2-a]pyrazin-1-one; (8aS)-3-{[2-(2-methylbut-3-en-2-yl)-1H-indol-3-yl]methyl}-6,7,8,8a-tetrahydropyrrolo[1,2-a]pyrazin-1(2H)-one; (S)-3-{[2-(2-methylbut-3-en-2-yl)-indol-3-yl]methyl}-6,7,8,8a-tetrahydropyrrolo[1,2-a]pyrazin-1-one

MetaCyc CPD-25424; ChEBI 145655

Formed in:
- DMAPP + (S)-3-(indol-3-ylmethyl)-6,7,8,8a-tetrahydropyrrolo[1,2-a]pyrazin-1-one => PPi + (S)-3-{[2-(1,1-dimethylallyl)-indol-3-yl]methyl}-6,7,8,8a-tetrahydropyrrolo[1,2-a]pyrazin-1-one (rxn55231)
Consumed in:
- Sulfur-Acceptors + (S)-3-{[2-(1,1-dimethylallyl)-indol-3-yl]methyl}-6,7,8,8a-tetrahydropyrrolo[1,2-a]pyrazin-1-one <=> H+ + Donor-H2 + 1-hydroxy-3-{[2-(1,1-dimethylallyl)-indol-3-yl]methyl}-6H,7H,8H-5lambda(5)-pyrrolo[1,2-a]pyrazine (rxn55232)
- Acceptor + (S)-3-{[2-(1,1-dimethylallyl)-indol-3-yl]methyl}-6,7,8,8a-tetrahydropyrrolo[1,2-a]pyrazin-1-one <=> Donor-H2 + 1-hydroxy-3-{[2-(1,1-dimethylallyl)-indol-3-yl]methyl}-6H,7H,8H-5lambda(5)-pyrrolo[1,2-a]pyrazine (rxn57658)